MNXR200691: reaction in the MetaNetX namespace

Reaction: poly-gamma-D-glutamate [side 1] = poly-gamma-D-glutamate [side 2]
Mass and charge balanced. Transport between compartments.

The same reaction in each source database:
- MetaCyc TRANS-RXN-1550: poly-gamma-D-glutamate [inside] => poly-gamma-D-glutamate [outside]
